MNXR165033: coenzyme F420-1:gamma-L-glutamate ligase

Reaction: GDP (MNXM1103285) + oxidized coenzyme alpha-F420-3 (MNXM1364265) + H(+) (MNXM1) + phosphate (MNXM9) = GTP (MNXM1103553) + oxidized coenzyme F420-2 (MNXM1364226) + L-glutamate (MNXM741173)
Mass and charge balanced.
EC numbers: 6.3.2.34 (coenzyme F420-1:gamma-L-glutamate ligase)

The same reaction in each source database:
- MetaCyc RXN-20710: oxidized factor 420-2 + L-glutamate + GTP => oxidized factor 420-3 + GDP + phosphate + H+
